MNXR196256: 2,5-diamino-6-(5-phospho-D-ribitylamino)pyrimidin-4(3H)-one 2-aminohydrolase

Reaction: 2,5-diamino-6-(1-D-ribitylamino)pyrimidin-4(3H)-one 5'-phosphate + H(+) + H2O = 5-amino-6-(5-phospho-D-ribitylamino)uracil + NH4(+)
Mass and charge balanced.
Compounds:
- 2,5-diamino-6-(1-D-ribitylamino)pyrimidin-4(3H)-one 5'-phosphate (MNXM1099; chebi:58890), C9H16N5O8P, charge -2, SMILES NC1=NC(NC[C@H](O)[C@H](O)[C@H](O)COP(=O)([O-])[O-])=C(N)C(=O)N1
- H(+) (MNXM1; mnx:PROTON), H, charge 1, SMILES [H+]
- H2O (WATER; mnx:WATER), H2O, charge 0, SMILES [H]O[H]
- 5-amino-6-(5-phospho-D-ribitylamino)uracil (MNXM1365374; chebi:58421), C9H15N4O9P, charge -2, SMILES NC1=C(NC[C@H](O)[C@H](O)[C@H](O)COP(=O)([O-])[O-])NC(=O)NC1=O
- NH4(+) (MNXM729302; chebi:28938), H4N, charge 1, SMILES [H][N+]([H])([H])[H]
EC numbers: 3.5.4.26 (diaminohydroxyphosphoribosylaminopyrimidine deaminase)

The same reaction in each source database:
- KEGG R09377 (2,5-diamino-6-(5-phospho-D-ribitylamino)pyrimidin-4(3H)-one 2-aminohydrolase): 2,5-Diamino-6-(5-phospho-D-ribitylamino)pyrimidin-4(3H)-one + H2O <=> 5-Amino-6-(5'-phospho-D-ribitylamino)uracil + Ammonia
- MetaCyc RXN-10058 (2,5-diamino-6-(5-phosphoribitylamino)pyrimidin-4(3H)-one deaminase): H+ + 2,5-diamino-6-(5-phospho-D-ribitylamino)pyrimidin-4(3H)-one + H2O => 5-amino-6-(5-phospho-D-ribitylamino)uracil + ammonium
- Rhea 26140: 2,5-diamino-6-(1-D-ribitylamino)pyrimidin-4(3H)-one 5'-phosphate + H2O + H(+) = 5-amino-6-(5-phospho-D-ribitylamino)uracil + NH4(+)
